Plant Acyl-CoA-Binding Proteins—Their Lipid and Protein Interactors in Abiotic and Biotic Stresses
Plant Acyl-CoA-Binding Proteins—Their Lipid and Protein Interactors in Abiotic and Biotic Stresses. Sze-Han Lai, et al. Cells. 2021 May;10(5):1064. PMC8146436, F1

Signalling pathways associated with acyl-CoA-binding proteins (ACBPs) following abiotic stresses in Arabidopsis thaliana. In transgenic Arabidopsis Class II AtACBP1-overexpressors (OEs), PLDα1 was induced upon cold stress, causing a decrease in the ratio of PC to PA leading to membrane instability and freezing sensitivity []. In contrast, transgenic Arabidopsis Class I AtACBP6-OEs were conferred freezing tolerance via the PLDδ-mediated pathway in rosettes and the ABA-mediated pathway in flowers, resulting in changes in lipids, sugars and stress-related genes [,]. During drought, transgenic Arabidopsis Class II AtACBP2-OEs exhibited elevated AtAREB1 and AtRBOHF expression which led to ROS production, subsequent stomatal closure and reduced water loss []. Proper stem cuticle development conferred by Class I AtACBP6, Class III AtACBP3 or Class IV AtACBP4 protects wild-type Arabidopsis from water loss []. Under high salinity, AtACBP1 and AtAREB1 expression were upregulated in wild-type seeds []. The overexpression of AtACBP1 in transgenic Arabidopsis triggers nuclear translocation of AtAREB1, leading to the induction of stress marker genes (RD22 and RD29B) and AtAREB1 target genes (PKS5 and RAB18), thereby promoting stronger ABA responses during seed germination and seedling establishment []. When wild-type Arabidopsis undergoes hypoxia, the RAP2.12 transcription factor bound to AtACBP1 or AtACBP2, translocates to the nucleus and activates hypoxia-responsive gene transcription, conferring hypoxic protection [,,,]. Another hypoxic tolerance pathway involves the interaction of unsaturated VLC ceramide and the CTR1 protein with subsequent nuclear translocation of EIN2, resulting in the activation of CTR1-mediated ethylene signalling []. AtACBP1 is involved in phytoremediation and its overexpression in transgenic Arabidopsis confers Pb(II) tolerance []. AtACBP2 can interact with AtFP6 or LYSOPL2, mediating heavy metal transport and phospholipid repair respectively, and hence transgenic Arabidopsis AtACBP2-OEs were resistant to Cd(II) and Cd(II)-induced oxidative stress [,,]. On wounding, the up-regulation of AtACBP3 and AtACBP6 expression in the wild type suggested their involvement in JA-mediated local and systemic wound responses [,]. Orange and yellow boxes indicate transgenic Arabidopsis AtACBP-OEs and wild-type Arabidopsis AtACBPs respectively, used in studies on abiotic stress. Blue boxes represent the signalling pathways. White boxes indicate the molecular events that occur along the signalling pathway. Red and blue arrows indicate increase and a decrease, respectively. Black arrows denote the flow of events. ABA, abscisic acid; ACBP, acyl-CoA-binding protein; AREB1, ABA-RESPONSIVE ELEMENT BINDING PROTEIN1; FP6, FARNESYLATED PROTEIN6; COR, COLD-RESPONSIVE; CTR1, CONSTITUTIVE TRIPLE RESPONSE1; EIN2, ETHYLENE-INSENSITIVE2; JA, jasmonic acid; LYSOPL2, LYSOPHOSPHOLIPASE2; MGDG, monogalactosyldiacylglycerol; PA, phosphatidic acid; PC, phosphatidylcholine; PKS5, PROTEIN KINASE SOS2-LIKE5; PLD, PHOSPHOLIPASE D; RAB18, RESPONSIVE TO ABA18; RAP2.12, RELATED TO APETALA2.12; RBOHF, RESPIRATORY BURST OXIDASE HOMOLOG F; RD, RESPONSIVE TO DESSICATION; ROS, reactive oxygen species; VLC, very-long-chain.
